Plscr1: innate immunity interactions
Curated in InnateDB. Organism: Mus musculus.

Stat4 interacts with Plscr1 (transcriptional regulation; Plscr1 dna). chromatin immunoprecipitation array, CD4-positive helper T cell, PMID 19710469